Cyclothiazide Drug Metabolism Action Pathway (SMP0143054, PW144722)

Organism: Homo sapiens
Category: Drug Action

Compounds and other labels in the diagram
Cyclothiazide